Complex: COX-2-Cav-3 complex
Species: Rattus norvegicus
Database: CORUM
Description: Chondrocytes were stimulated with Cd.
Functions: enzyme regulator activity; regulation of catalytic activity; plasma membrane
Purification: coimmunoprecipitation;  pull down
Reference: PMID 16479074

Subunits (2):
- Cav3 (caveolin 3): Caveolin-3
- Ptgs2 (prostaglandin-endoperoxide synthase 2): Prostaglandin G/H synthase 2
